ITGAV-ITGB5-PLAUR complex

Organism: Homo sapiens

Subunits:
Integrin alpha-V (ITGAV, UniProt P06756). The alpha-V (ITGAV) integrins are receptors for vitronectin, cytotactin, fibronectin, fibrinogen, laminin, matrix metalloproteinase-2, osteopontin, osteomodulin, prothrombin, thrombospondin and vWF. They recognize the sequence R-G-D in a wide array of ligands. In case of HIV-1 infection, the interaction with extracellular viral Tat protein seems to enhance angiogenesis in Kaposi's sarcoma lesions.
Integrin beta-5 (ITGB5, UniProt P18084). Integrin alpha-V/beta-5 (ITGAV:ITGB5) is a receptor for fibronectin. It recognizes the sequence R-G-D in its ligand.
Urokinase plasminogen activator surface receptor (PLAUR, UniProt Q03405). Acts as a receptor for urokinase plasminogen activator. Plays a role in localizing and promoting plasmin formation. Mediates the proteolysis-independent signal transduction activation effects of U-PA. It is subject to negative-feedback regulation by U-PA which cleaves it into an inactive form.